Enzyme: 4-hydroxy-7-methoxy-3-oxo-3,4-dihydro-2H-1,4-benzoxazin-2-yl glucoside beta-D-glucosidase
EC 3.2.1.182
Class: Hydrolases > Glycosylases > Glycosidases, i.e. enzymes that hydrolyse O- and S-glycosyl compounds
Systematic name: (2R)-4-hydroxy-7-methoxy-3-oxo-3,4-dihydro-2H-1,4-benzoxazin-2-yl beta-D-glucopyranoside beta-D-glucosidase
Also called: DIMBOAGlc hydrolase; DIMBOA glucosidase

Reaction
- (1) (2R)-4-hydroxy-7-methoxy-3-oxo-3,4-dihydro-2H-1,4-benzoxazin-2-yl beta-D-glucopyranoside + H2O = 2,4-dihydroxy-7-methoxy-2H-1,4-benzoxazin-3(4H)-one + D-glucose
- (2) (2R)-4-hydroxy-3-oxo-3,4-dihydro-2H-1,4-benzoxazin-2-yl beta-D-glucopyranoside + H2O = 2,4-dihydroxy-2H-1,4-benzoxazin-3(4H)-one + D-glucose

Reactions in KEGG
- DIMBOA-glucoside + H2O <=> DIMBOA + D-Glucose (R12208)
- DIBOA-glucoside + H2O <=> DIBOA + D-Glucose (R12209)

Substrates
- (2R)-4-hydroxy-7-methoxy-3-oxo-3,4-dihydro-2H-1,4-benzoxazin-2-yl beta-D-glucopyranoside; H2O; (2R)-4-hydroxy-3-oxo-3,4-dihydro-2H-1,4-benzoxazin-2-yl beta-D-glucopyranoside

Products
- 2,4-dihydroxy-7-methoxy-2H-1,4-benzoxazin-3(4H)-one; D-glucose; 2,4-dihydroxy-2H-1,4-benzoxazin-3(4H)-one

Comment
- The enzyme from Triticum aestivum (wheat) has a higher affinity for DIMBOA glucoside than DIBOA glucoside. With Secale cereale (rye) the preference is reversed.

History
- EC 3.2.1.182 created 2012

References
- Sue M et al. Purification and characterization of a hydroxamic acid glucoside beta-glucosidase from wheat (Triticum aestivum L.) seedlings. Planta 210:432-8 (2000) PMID:10750901
- Sue M et al. Purification and characterization of a beta-glucosidase from rye (Secale cereale  L.) seedlings. Plant Sci 155:67-74 (2000) PMID:10773341
- Czjzek M et al. The mechanism of substrate (aglycone) specificity in beta -glucosidases is revealed by crystal structures of mutant maize beta -glucosidase-DIMBOA, -DIMBOAGlc, and -dhurrin complexes. Proc Natl Acad Sci U S A 97:13555-60 (2000) PMID:11106394
- Nikus J et al. Cloning of a plastidic rye (Secale cereale) beta-glucosidase cDNA and its expression in Escherichia coli. Physiol Plantarum 118:337-348 (2003)
- Sue M et al. Molecular and structural characterization of hexameric beta-D-glucosidases in wheat and rye. Plant Physiol 141:1237-47 (2006) PMID:16751439
- Sue M et al. Active-site architecture of benzoxazinone-glucoside beta-D-glucosidases in Triticeae. Plant Sci 180:268-75 (2011) PMID:21421370
